4-trifluoromethylumbelliferyl iduronide
Homo sapiens, Comparative Toxicogenomics Database, MeSH C070058

Interactions in context:
- UGT1A1 protein results in increased glucuronidation of 4-trifluoromethylumbelliferyl iduronide (PMID 15357915)
- UGT1A3 protein results in increased glucuronidation of 4-trifluoromethylumbelliferyl iduronide (PMID 15357915)
- UGT1A6 protein results in increased glucuronidation of 4-trifluoromethylumbelliferyl iduronide (PMID 15357915)
- UGT1A9 protein results in increased glucuronidation of 4-trifluoromethylumbelliferyl iduronide (PMID 15357915)
- UGT2B7 protein results in increased glucuronidation of 4-trifluoromethylumbelliferyl iduronide (PMID 15357915)
